Fluorobenzoate degradation

ModelSEED model template for Gram-negative bacteria, version 7. Each reaction is followed by the functional roles that bring it into a model.

ATP + CoA + 4-Chlorobenzoate => PPi + AMP + 4-Chlorobenzoyl-CoA (rxn02764; conditional)
NADP + Cl- + 4-Chlorobenzoyl-CoA <=> NADPH + 2,4-Dichlorobenzoyl-CoA (rxn03588; conditional)
ATP + CoA + 2,4-Dichlorobenzoate => PPi + AMP + 2,4-Dichlorobenzoyl-CoA (rxn03751; conditional)
NADH + O2 + H+ + 2-Chlorobenzoate => NAD + CO2 + Catechol + Cl- (rxn05924; conditional)
NADH + 2-Bromomaleylacetate <=> NAD + HBr + Maleylacetate (rxn07595; conditional)
NADH + O2 + H+ + 2-Fluorobenzoate => NAD + 2-Fluorocyclohexadiene-cis,cis-1,2-diol-1-carboxylate (rxn07889; conditional)
NADH + O2 + H+ + 2-Fluorobenzoate => NAD + 6-Fluorocyclohexadiene-cis,cis-1,2-diol-1-carboxylate (rxn07890; conditional)
NADH + O2 + H+ + Fluorobenzene => NAD + 4-Fluorocyclohexadiene-cis,cis-1,2-diol (rxn07892; conditional)
NAD + 4-Fluorocyclohexadiene-cis,cis-1,2-diol <=> NADH + H+ + 4-Fluorocatechol (rxn07894; conditional)
O2 + 4-Fluorocatechol => 2 H+ + 3-Fluoro-cis,cis-muconate (rxn07903; conditional)
H+ + 3-Fluoro-cis,cis-muconate <=> 4-Fluoromuconolactone (rxn07904; conditional)
H2O + 4-Fluoromuconolactone <=> 2 H+ + F- + Maleylacetate (rxn07909; conditional)
H2O + 4-Fluorobenzoyl-CoA <=> H+ + F- + 4-Hydroxybenzoyl-CoA (rxn07906; conditional)
ATP + CoA + 4-Fluorobenzoate => PPi + AMP + 4-Fluorobenzoyl-CoA (rxn07905; conditional)
NADH + O2 + H+ + Fluorobenzene => NAD + 1-Fluorocyclohexadiene-cis,cis-1,2-diol (rxn07893; conditional)
1-Fluorocyclohexadiene-cis,cis-1,2-diol <=> H+ + Catechol + F- (rxn07895; gapfilling)
NADH + O2 + H+ + 3-Fluorobenzoate => NAD + 3-Fluorocyclohexadiene-cis,cis-1,2-diol-1-carboxylate (rxn07896; conditional)
NAD + 3-Fluorocyclohexadiene-cis,cis-1,2-diol-1-carboxylate => NADH + CO2 + 3-Fluorocatechol (rxn07899; conditional)
O2 + 3-Fluorocatechol => 2 H+ + 2-Fluoro-cis,cis-muconate (rxn07902; conditional)
H+ + 2-Fluoro-cis,cis-muconate <=> 5-Fluoromuconolactone (rxn07907; conditional)
H2O + 5-Fluoromuconolactone <=> 2 H+ + F- + Maleylacetate (rxn07908; conditional)
NADH + O2 + H+ + 3-Fluorobenzoate => NAD + 5-Fluorocyclohexadiene-cis,cis-1,2-diol-1-carboxylate (rxn07897; conditional)
NAD + 5-Fluorocyclohexadiene-cis,cis-1,2-diol-1-carboxylate => NADH + CO2 + 4-Fluorocatechol (rxn07900; conditional)
NADH + O2 + H+ + 4-Fluorobenzoate => NAD + 4-Fluorocyclohexadiene-cis,cis-1,2-diol-1-carboxylate (rxn07898; conditional)
NAD + 4-Fluorocyclohexadiene-cis,cis-1,2-diol-1-carboxylate => NADH + CO2 + 4-Fluorocatechol (rxn07901; conditional)
2 H2O + Bromoxynil <=> NH3 + 3,5-Dibromo-4-hydroxybenzoate (rxn03021; conditional)
2 NADPH + O2 + 3 H+ + Bromoxynil => H2O + 2 NADP + HCN + 2,6-Dibromohydroquinone (rxn07593; conditional)
H2O + 4-Chlorobenzoyl-CoA <=> H+ + Cl- + 4-Hydroxybenzoyl-CoA (rxn06588; conditional)
H2O + Bromoxynil <=> 3,5-Dibromo-4-hydroxybenzamide (rxn07594; conditional)
H2O + 3,5-Dibromo-4-hydroxybenzamide <=> NH3 + 3,5-Dibromo-4-hydroxybenzoate (rxn07596; conditional)